Caption: a) The predicted biosynthetic pathway for Octaminomycin A. For each residue, the top MASPR prediction matches the expected residue in Octaminomycin A. b) Paired mass spectrometry data for this molecule was obtained from Streptomyces hygroscopicus NRRL B-1477. c) Annotated mass fragments providing evidence that this molecule, or an isomer, is present in the biological sample
Paper: Interpretable adenylation domain specificity prediction using protein language models. Abhinav K. Adduri, et al. bioRxiv. 2025 Jan 18;NA(NA). PMC11761653, F16
Pathway figure: Seq2Hybrid predicts Octaminomycin A BGC
